Identification of biomarker microRNAs for predicting the response of colorectal cancer to neoadjuvant chemoradiotherapy based on microRNA regulatory network
Identification of biomarker microRNAs for predicting the response of colorectal cancer to neoadjuvant chemoradiotherapy based on microRNA regulatory network. Yaqun Zhu, et al. Oncotarget. 2017 Jan 10;8(2):2233-2248. PMC5356795, F6

(A) Cell cycle pathway (from KEGG). (B) p53 signaling pathway (from IPA). Objects with pentagrams in sub- and purple circles in sub- were acting locus by mapped genes. Abbreviations: IPA, Ingenuity Pathway Analysis; KEGG, Kyoto Encyclopedia of Genes and Genomes.

Text mining of the figure suggests these Homo sapiens genes: RAD21, MAL, C2, PCNA, CDK2, CA14
